Organism: Mus musculus

Ligands in cell-cell communication lists:
Pcsk1n (ProSAAS): listed by ConnectomeDB2025, LIANA mouse consensus; PMID 24043826

Receptor: Gpr171
Protein name: G protein-coupled receptor 171